# LATS1
Organism: Homo sapiens

Complexes listed under this subunit:
1. LATS1, NF2 [PDB; PDB:7lwh]
2. LATS1, MOB1A [PDB; PDB:5brk]
3. LATS1-NPHP4 complex: NPHP4, LATS1 [CORUM; PMID 21555462]